iCstr1054FB23 (BioModels MODEL2304270001): Nitrogen metabolism
Organism: Corynebacterium striatum
4 reactions and 4 genes.

reaction | equation | compartment | EC | gene rule | PMID
FORAMD | Formamide + H2O → Formate + Ammonium | default | 3.5.1.49 | - | -
Glutamine synthetase | ATP + L-Glutamate + Ammonium → ADP + L-Glutamine + H+ + Phosphate | default | 6.3.1.2 | I6I11_04960 or I6I11_05035 | -
Glutamate dehydrogenase (NADP) | L-Glutamate + H2O + NADP+ ⇌ 2-Oxoglutarate + H+ + NADPH + Ammonium | default | 1.4.1.13, 1.4.1.3, 1.4.1.4 | I6I11_04385 | -
HCO3 equilibration reaction | CO2 + H2O ⇌ H+ + Bicarbonate | default | 4.2.1.1 | I6I11_06925 (can also be spontaneous) | -

Genes: I6I11_04960, I6I11_05035, I6I11_04385, I6I11_06925